Postulated reaction for the formation of phosphonoformiate from phosphonoacetaldehyde in the PTT biosynthetic pathway
Biosynthetic Gene Cluster of the Herbicide Phosphinothricin Tripeptide from Streptomyces viridochromogenes Tü494. Dirk Schwartz, et al. Appl Environ Microbiol. 2004 Dec;70(12):7093-7102. PMC535184, F6

Automatic matches of the figure's words to Homo sapiens gene names (unchecked): ABCD1, ASZ1, IMMT
